Organism: Mycobacterium bovis (strain ATCC BAA-935 / AF2122/97)

Sub-pathway: dimethylallyl diphosphate from (2E)-4-hydroxy-3-methylbutenyl diphosphate
Step 1 of 1: 4-hydroxy-3-methylbut-2-enyl diphosphate reductase 1, gene ispH1 (BQ2027_MB1140), UniProt P0A5I1, EC 1.17.7.4
  isopentenyl diphosphate + 2 oxidized [2Fe-2S]-[ferredoxin] + H2O = (2E)-4-hydroxy-3-methylbut-2-enyl diphosphate + 2 reduced [2Fe-2S]-[ferredoxin] + 2 H(+) [RHEA:24488]
  dimethylallyl diphosphate + 2 oxidized [2Fe-2S]-[ferredoxin] + H2O = (2E)-4-hydroxy-3-methylbut-2-enyl diphosphate + 2 reduced [2Fe-2S]-[ferredoxin] + 2 H(+) [RHEA:24825]
  Cofactors: [4Fe-4S] cluster
  Function: Catalyzes the conversion of 1-hydroxy-2-methyl-2-(E)-butenyl 4-diphosphate (HMBPP) into a mixture of isopentenyl diphosphate (IPP) and dimethylallyl diphosphate (DMAPP). Acts in the terminal step of the DOXP/MEP pathway for isoprenoid precursor biosynthesis.
  Evidence for the pathway: by sequence model
Step 1 of 1: 4-hydroxy-3-methylbut-2-enyl diphosphate reductase 2, gene ispH2 (BQ2027_MB3414C), UniProt P0A5I3, EC 1.17.7.4
  isopentenyl diphosphate + 2 oxidized [2Fe-2S]-[ferredoxin] + H2O = (2E)-4-hydroxy-3-methylbut-2-enyl diphosphate + 2 reduced [2Fe-2S]-[ferredoxin] + 2 H(+) [RHEA:24488]
  dimethylallyl diphosphate + 2 oxidized [2Fe-2S]-[ferredoxin] + H2O = (2E)-4-hydroxy-3-methylbut-2-enyl diphosphate + 2 reduced [2Fe-2S]-[ferredoxin] + 2 H(+) [RHEA:24825]
  Cofactors: [4Fe-4S] cluster
  Evidence for the pathway: by sequence model

Sub-pathway: dimethylallyl diphosphate from isopentenyl diphosphate
Step 1 of 1: Isopentenyl-diphosphate Delta-isomerase, gene idi (BQ2027_MB1774C), UniProt Q7VEU0, EC 5.3.3.2
  isopentenyl diphosphate = dimethylallyl diphosphate [RHEA:23284]
  Cofactors: Mg(2+), Mn(2+)
  Location: Cytoplasm
  Evidence for the pathway: by sequence model

Pathway: dimethylallyl diphosphate biosynthesis (isoprenoid biosynthesis) in Mycobacterium bovis (strain ATCC BAA-935 / AF2122/97).
